RHEA:41856: 3-oxodecanoyl-[ACP] + NADPH + H(+) = (3R)-hydroxydecanoyl-[ACP] + NADP(+)

Left side:
- 3-oxodecanoyl-[ACP]: GENERIC:9637; reactive part O-(S-3-oxodecanoylpantetheine-4'-phosphoryl)-L-serine residue (CHEBI:78464)
- NADPH [NADPH(4−)]: CHEBI:57783; formula C21H26N7O17P3, charge -4; SMILES NC(=O)C1=CN([C@@H]2O[C@H](COP(=O)([O-])OP(=O)([O-])OC[C@H]3O[C@@H](n4cnc5c(N)ncnc54)[C@H](OP(=O)([O-])[O-])[C@@H]3O)[C@@H](O)[C@H]2O)C=CC1
- H(+) [hydron]: CHEBI:15378; formula H, charge 1; SMILES [H+]
Right side:
- (3R)-hydroxydecanoyl-[ACP]: GENERIC:9638; reactive part O-(S-3R-hydroxydecanoylpantetheine-4'-phosphoryl)-L-serine residue (CHEBI:78466)
- NADP(+) [NADP(3−)]: CHEBI:58349; formula C21H25N7O17P3, charge -3; SMILES NC(=O)c1ccc[n+]([C@@H]2O[C@H](COP(=O)([O-])OP(=O)([O-])OC[C@H]3O[C@@H](n4cnc5c(N)ncnc54)[C@H](OP(=O)([O-])[O-])[C@@H]3O)[C@@H](O)[C@H]2O)c1
Reaction SMILES (left to right): *N[C@@H](COP(=O)([O-])OCC(C)(C)[C@@H](O)C(=O)NCCC(=O)NCCSC(=O)CC(=O)CCCCCCC)C(*)=O.NC(=O)C1=CN([C@@H]2O[C@H](COP(=O)([O-])OP(=O)([O-])OC[C@H]3O[C@@H](N4C=NC5=C4N=CN=C5N)[C@H](OP(=O)([O-])[O-])[C@@H]3O)[C@@H](O)[C@H]2O)C=CC1.[H+]>>*N[C@@H](COP(=O)([O-])OCC(C)(C)[C@@H](O)C(=O)NCCC(=O)NCCSC(=O)C[C@H](O)CCCCCCC)C(*)=O.NC(=O)C1=CC=C[N+]([C@@H]2O[C@H](COP(=O)([O-])OP(=O)([O-])OC[C@H]3O[C@@H](N4C=NC5=C4N=CN=C5N)[C@H](OP(=O)([O-])[O-])[C@@H]3O)[C@@H](O)[C@H]2O)=C1
Status: approved, chemically balanced.

Enzymes curated in Swiss-Prot (6 proteins, 6 organisms):
- Escherichia coli (strain K12): fabG, 3-oxoacyl-[acyl-carrier-protein] reductase FabG (P0AEK2; physiological direction left-to-right; experimental; PMID:10629181, PMID:8910376)
- Homo sapiens (Human): FASN, Fatty acid synthase (P49327; physiological direction left-to-right; experimental; PMID:7567999, PMID:8962082, PMID:9356448)
- Bos taurus (Bovine): FASN, Fatty acid synthase (Q71SP7; physiological direction left-to-right; curator inference; PMID:16772574)
- Gallus gallus (Chicken): FASN, Fatty acid synthase (P12276; physiological direction left-to-right; by similarity)
- Mus musculus (Mouse): Fasn, Fatty acid synthase (P19096; physiological direction left-to-right; by similarity)
- Rattus norvegicus (Rat): Fasn, Fatty acid synthase (P12785; physiological direction left-to-right; by similarity)

Literature: PMID:7567999, PMID:9356448, PMID:8910376, PMID:8962082
